Reaction: L-Glutamate + 1-(5'-Phosphoribosyl)-5-amino-4-imidazolecarboxamide + D-erythro-1-(Imidazol-4-yl)glycerol 3-phosphate <-> L-Glutamine + N-(5'-Phospho-D-1'-ribulosylformimino)-5-amino-1-(5''-phospho-D-ribosyl)-4-imidazolecarboxamide (SABIO-RK)

Saccharomyces cerevisiae: Pentosyltransferases (EC 2.4.2), HIS7 (P33734). Source: Substrate-induced changes in the ammonia channel for imidazole glycerol phosphate synthase (PMID 12795596).
  - N-(5'-Phospho-D-1'-ribulosylformimino)-5-amino-1-(5''-phospho-D-ribosyl)-4-imidazolecarboxamide + L-Glutamine => D-erythro-1-(Imidazol-4-yl)glycerol 3-phosphate + 1-(5'-Phosphoribosyl)-5-amino-4-imidazolecarboxamide + L-Glutamate; inhibited by Phosphoarabinitolyl-formimino-AICAR-phosphate; rate law Competitive inhibition; pH 7; concentration(unknown compound) 1.6e-08 M, concentration(N-(5'-Phospho-D-1'-ribulosylformimino)-5-amino-1-(5''-phospho-D-ribosyl)-4-imidazolecarboxamide) 2e-06 to 6.4e-05 M, Ki(Phosphoarabinitolyl-formimino-AICAR-phosphate) 6.7e-07 ± 8e-08 M, concentration(L-Glutamine) 0.0002 to 0.049 M, concentration(Phosphoarabinitolyl-formimino-AICAR-phosphate) 1e-06 to 1e-05 M
  - L-Glutamine + N-(5'-Phospho-D-1'-ribulosylformimino)-5-amino-1-(5''-phospho-D-ribosyl)-4-imidazolecarboxamide => D-erythro-1-(Imidazol-4-yl)glycerol 3-phosphate + L-Glutamate + 1-(5'-Phosphoribosyl)-5-amino-4-imidazolecarboxamide; inhibited by Phosphoribitolyl-formimino-AICAR-phosphate; rate law Competitive inhibition; pH 7; Ki(Phosphoribitolyl-formimino-AICAR-phosphate) 4e-06 ± 6e-07 M, concentration(L-Glutamine) 0.0002 to 0.049 M, concentration(N-(5'-Phospho-D-1'-ribulosylformimino)-5-amino-1-(5''-phospho-D-ribosyl)-4-imidazolecarboxamide) 2e-06 to 6.4e-05 M, concentration(unknown compound) 1.6e-08 M, concentration(Phosphoribitolyl-formimino-AICAR-phosphate) 1e-06 to 1e-05 M
  - L-Glutamine + N-(5'-Phospho-D-1'-ribulosylformimino)-5-amino-1-(5''-phospho-D-ribosyl)-4-imidazolecarboxamide => D-erythro-1-(Imidazol-4-yl)glycerol 3-phosphate + 1-(5'-Phosphoribosyl)-5-amino-4-imidazolecarboxamide + L-Glutamate; inhibited by Phosphoarabinitolyl-formimino-AICAR-phosphate; rate law Mixed inhibition; pH 7; concentration(unknown compound) 1.6e-08 M, Ki(Phosphoarabinitolyl-formimino-AICAR-phosphate) 1.6e-06 ± 2e-07 M, Ki(Phosphoarabinitolyl-formimino-AICAR-phosphate) 3e-06 ± 1e-06 M, concentration(Phosphoarabinitolyl-formimino-AICAR-phosphate) 1e-06 to 1e-05 M, concentration(L-Glutamine) 0.0002 to 0.049 M
  - N-(5'-Phospho-D-1'-ribulosylformimino)-5-amino-1-(5''-phospho-D-ribosyl)-4-imidazolecarboxamide + L-Glutamine => L-Glutamate + 1-(5'-Phosphoribosyl)-5-amino-4-imidazolecarboxamide + D-erythro-1-(Imidazol-4-yl)glycerol 3-phosphate; inhibited by L-Albizziine; rate law Mixed inhibition; pH 7; concentration(unknown compound) 1.6e-08 M, Ki(L-Albizziine) 0.0016 ± 0.0002 M, concentration(N-(5'-Phospho-D-1'-ribulosylformimino)-5-amino-1-(5''-phospho-D-ribosyl)-4-imidazolecarboxamide) 2e-06 to 6.4e-05 M, concentration(L-Albizziine) 0.005 to 0.1 M, Ki(L-Albizziine) 0.0006 ± 0.0001 M
  - L-Glutamine + N-(5'-Phospho-D-1'-ribulosylformimino)-5-amino-1-(5''-phospho-D-ribosyl)-4-imidazolecarboxamide => 1-(5'-Phosphoribosyl)-5-amino-4-imidazolecarboxamide + L-Glutamate + D-erythro-1-(Imidazol-4-yl)glycerol 3-phosphate; inhibited by L-Albizziine; rate law Competitive inhibition; pH 7; concentration(L-Albizziine) 0.005 to 0.1 M, Ki(L-Albizziine) 0.00038 ± 3e-05 M, concentration(unknown compound) 1.6e-08 M, concentration(L-Glutamine) 0.0002 to 0.049 M
  - N-(5'-Phospho-D-1'-ribulosylformimino)-5-amino-1-(5''-phospho-D-ribosyl)-4-imidazolecarboxamide + L-Glutamine => L-Glutamate + 1-(5'-Phosphoribosyl)-5-amino-4-imidazolecarboxamide + D-erythro-1-(Imidazol-4-yl)glycerol 3-phosphate
  - N-(5'-Phospho-D-1'-ribulosylformimino)-5-amino-1-(5''-phospho-D-ribosyl)-4-imidazolecarboxamide + L-Glutamine => D-erythro-1-(Imidazol-4-yl)glycerol 3-phosphate + L-Glutamate + 1-(5'-Phosphoribosyl)-5-amino-4-imidazolecarboxamide
  - L-Glutamine + N-(5'-Phospho-D-1'-ribulosylformimino)-5-amino-1-(5''-phospho-D-ribosyl)-4-imidazolecarboxamide => L-Glutamate + 1-(5'-Phosphoribosyl)-5-amino-4-imidazolecarboxamide + D-erythro-1-(Imidazol-4-yl)glycerol 3-phosphate; pH 7, 30 °C; Km(N-(5'-Phospho-D-1'-ribulosylformimino)-5-amino-1-(5''-phospho-D-ribosyl)-4-imidazolecarboxamide) 5e-06 ± 1e-06 M, concentration(L-Glutamine) 0.04 M, kcat/Km(N-(5'-Phospho-D-1'-ribulosylformimino)-5-amino-1-(5''-phospho-D-ribosyl)-4-imidazolecarboxamide) 1.2e+06 ± 2e+05 M^-1 s^-1, kcat 5.4 ± 0.5 s^-1, concentration(N-(5'-Phospho-D-1'-ribulosylformimino)-5-amino-1-(5''-phospho-D-ribosyl)-4-imidazolecarboxamide) 2e-06 to 6.4e-05 M
  - N-(5'-Phospho-D-1'-ribulosylformimino)-5-amino-1-(5''-phospho-D-ribosyl)-4-imidazolecarboxamide + L-Glutamine => 1-(5'-Phosphoribosyl)-5-amino-4-imidazolecarboxamide + L-Glutamate + D-erythro-1-(Imidazol-4-yl)glycerol 3-phosphate
  - L-Glutamine + N-(5'-Phospho-D-1'-ribulosylformimino)-5-amino-1-(5''-phospho-D-ribosyl)-4-imidazolecarboxamide => L-Glutamate + 1-(5'-Phosphoribosyl)-5-amino-4-imidazolecarboxamide + D-erythro-1-(Imidazol-4-yl)glycerol 3-phosphate
  - N-(5'-Phospho-D-1'-ribulosylformimino)-5-amino-1-(5''-phospho-D-ribosyl)-4-imidazolecarboxamide + L-Glutamine => L-Glutamate + D-erythro-1-(Imidazol-4-yl)glycerol 3-phosphate + 1-(5'-Phosphoribosyl)-5-amino-4-imidazolecarboxamide
  - L-Glutamine + N-(5'-Phospho-D-1'-ribulosylformimino)-5-amino-1-(5''-phospho-D-ribosyl)-4-imidazolecarboxamide => D-erythro-1-(Imidazol-4-yl)glycerol 3-phosphate + 1-(5'-Phosphoribosyl)-5-amino-4-imidazolecarboxamide + L-Glutamate
  - N-(5'-Phospho-D-1'-ribulosylformimino)-5-amino-1-(5''-phospho-D-ribosyl)-4-imidazolecarboxamide + L-Glutamine => D-erythro-1-(Imidazol-4-yl)glycerol 3-phosphate + 1-(5'-Phosphoribosyl)-5-amino-4-imidazolecarboxamide + L-Glutamate
  - N-(5'-Phospho-D-1'-ribulosylformimino)-5-amino-1-(5''-phospho-D-ribosyl)-4-imidazolecarboxamide + L-Glutamine => 1-(5'-Phosphoribosyl)-5-amino-4-imidazolecarboxamide + D-erythro-1-(Imidazol-4-yl)glycerol 3-phosphate + L-Glutamate
  - L-Glutamine + N-(5'-Phospho-D-1'-ribulosylformimino)-5-amino-1-(5''-phospho-D-ribosyl)-4-imidazolecarboxamide => D-erythro-1-(Imidazol-4-yl)glycerol 3-phosphate + L-Glutamate + 1-(5'-Phosphoribosyl)-5-amino-4-imidazolecarboxamide
  - N-(5'-Phospho-D-1'-ribulosylformimino)-5-amino-1-(5''-phospho-D-ribosyl)-4-imidazolecarboxamide + L-Glutamine => L-Glutamate + 1-(5'-Phosphoribosyl)-5-amino-4-imidazolecarboxamide + D-erythro-1-(Imidazol-4-yl)glycerol 3-phosphate; pH 7, 30 °C; kcat/Km(L-Glutamine) 5800 ± 800 M^-1 s^-1, Km(L-Glutamine) 0.0012 ± 0.0001 M, kcat 6.8 ± 0.2 s^-1, concentration(N-(5'-Phospho-D-1'-ribulosylformimino)-5-amino-1-(5''-phospho-D-ribosyl)-4-imidazolecarboxamide) 0.0001 M, concentration(L-Glutamine) 0.00025 to 0.02 M
Thermotoga maritima: Ammonia-lyases (EC 2.4.2 4.3.1), hisH (Q9X0C8), hisF (Q9X0C6). Source: Imidazole glycerol phosphate synthase from Thermotoga maritima. Quaternary structure, steady-state kinetics, and reaction mechanism of the bienzyme complex (PMID 11264293).
  - L-Glutamine + N-(5'-Phospho-D-1'-ribulosylformimino)-5-amino-1-(5''-phospho-D-ribosyl)-4-imidazolecarboxamide => L-Glutamate + 1-(5'-Phosphoribosyl)-5-amino-4-imidazolecarboxamide + D-erythro-1-(Imidazol-4-yl)glycerol 3-phosphate; rate law Michaelis-Menten; recombinant; pH 8, 25 °C; concentration(L-Glutamine) 0.005 M, concentration(N-(5'-Phospho-D-1'-ribulosylformimino)-5-amino-1-(5''-phospho-D-ribosyl)-4-imidazolecarboxamide) 0 to 2e-05 M, kcat 0.8 s^-1, Km(N-(5'-Phospho-D-1'-ribulosylformimino)-5-amino-1-(5''-phospho-D-ribosyl)-4-imidazolecarboxamide) 1.5e-06 M, kcat/Km(N-(5'-Phospho-D-1'-ribulosylformimino)-5-amino-1-(5''-phospho-D-ribosyl)-4-imidazolecarboxamide) 6e+05 M^-1 s^-1
  - L-Glutamine + N-(5'-Phospho-D-1'-ribulosylformimino)-5-amino-1-(5''-phospho-D-ribosyl)-4-imidazolecarboxamide => 1-(5'-Phosphoribosyl)-5-amino-4-imidazolecarboxamide + L-Glutamate + D-erythro-1-(Imidazol-4-yl)glycerol 3-phosphate; rate law Michaelis-Menten; recombinant; pH 8, 25 °C; kcat/Km(L-Glutamine) 1400 M^-1 s^-1, concentration(N-(5'-Phospho-D-1'-ribulosylformimino)-5-amino-1-(5''-phospho-D-ribosyl)-4-imidazolecarboxamide) 5e-05 M, concentration(L-Glutamine) 0 to 0.007 M, kcat 0.4 s^-1, Km(L-Glutamine) 0.00032 M